# Fnr regulon

Organism: Shewanella loihica PV-4
Source: RegPrecise 3
Regulator type: Transcription factor
Size: 88 genes in 32 operons
Method: comparative genomics reconstruction; positions are relative to the first gene's start codon

Regulated operons:
Operon ydhD
  Site: GTGATGTGAATCAT at -160 (score 4.5)
  ydhD (Shew_1835): Glutaredoxin-related protein
Operon Sama_0549
  Site: TTGATCGAGATCAG at -87 (score 4.4)
  Sama_0549 (Shew_3247): Conserved hypothetical protein
Operon mtrD-mtrE-mtrF
  Sites: TTTATCTAGATCAA at -318 (score 4.9); GTGATCTAGATCAC at -166 (score 4.6)
  mtrD (Shew_2519): Periplasmic decaheme cytochrome c, MtrD
  mtrE (Shew_2520): Outer membrane protein, MtrE
  mtrF (Shew_2521): Decaheme cytochrome c, MtrF
Operon cyaB
  Site: TTGACTTAGATCAC at -158 (score 4)
  cyaB (Shew_1036): Adenylate cyclase (EC 4.6.1.1)
Operon cydA-cydB-ybgT
  Sites: TTGATTTGAATCAA at -341 (score 4.9); TTGATGGGGATCTA at -51 (score 4.4)
  cydA (Shew_1302): Cytochrome d ubiquinol oxidase, subunit I (EC 1.10.3.-)
  cydB (Shew_1303): Cytochrome d ubiquinol oxidase, subunit II (EC 1.10.3.-)
  ybgT (Shew_1304): Cyd operon protein YbgT
Operon Shew_2655
  Site: TTGTTTTAGATCAA at -80 (score 4.5)
  Shew_2655: Conserved hypothetical protein
Operon frdC2-frdC1-frdA-frdB
  Site: GTGATCGACGTCAA at -122 (score 3.9)
  frdC2 (Shew_0332): Fumarate reductase, cytochrome b subunit
  frdC1 (Shew_0333): Fumarate reductase, cytochrome b subunit
  frdA (Shew_0334): Fumarate reductase, flavoprotein subunit
  frdB (Shew_0335): Fumarate reductase, iron-sulfur protein (EC 1.3.99.1)
Operon ccoN-ccoO-ccoQ-ccoP-ccoH-ccoI-ccoS-ccoX-fnr
  Sites: TTGATCTGGATCAA at -217 (score 5.6); TTGATATTGCTCAA at -174 (score 4.5)
  ccoN (Shew_1985): Cytochrome c oxidase, cbb3-type, subunit CcoN (EC 1.9.3.1)
  ccoO (Shew_1986): Cytochrome c oxidase, cbb3-type, subunit CcoO (EC 1.9.3.1)
  ccoQ (Shew_1987): Cytochrome c oxidase, cbb3-type, subunit CcoQ (EC 1.9.3.1)
  ccoP (Shew_1988): Cytochrome c oxidase, cbb3-type, subunit CcoP (EC 1.9.3.1)
  ccoH (Shew_1989): Cytochrome c oxidase, cbb3-type, biogenesis protein CcoH
  ccoI (Shew_1990): Cytochrome c oxidase, maturation protein CcoI; Copper-translocating P-type ATPase (EC 3.6.3.4)
  ccoS (Shew_1991): Cytochrome c oxidase, maturation protein CcoS, involved in heme b insertion
  ccoX (Shew_1992): Cytochrome c oxidase, cbb3-type, predicted component
  fnr (Shew_1993): Anaerobic metabolism transcriptional regulator Fnr, Fnr family
Operon napE2-napD2-napA2-napB2-napC2
  Site: ATGATCCAGATCAA at -181 (score 5.1)
  napE2 (Shew_1768): Periplasmic nitrate reductase component NapE
  napD2 (Shew_1769): Periplasmic nitrate reductase component NapD
  napA2 (Shew_1770): Periplasmic nitrate reductase precursor (EC 1.7.99.4)
  napB2 (Shew_1771): Nitrate reductase cytochrome c550-type subunit
  napC2 (Shew_1772): Cytochrome c-type protein NapC
Operon nrfA
  Site: ATGATCTGCCTCAA at -129 (score 4.8)
  nrfA (Shew_0844): Nitrite reductase, cytochrome c(552) (EC 1.7.2.2)
Operon narQ-narP
  Site: TTGAGGCAGATCAT at -132 (score 4.5)
  narQ (Shew_0843): Nitrate/nitrite sensor protein NarQ (EC 2.7.3.-)
  narP (Shew_0842): Nitrate/nitrite response regulator protein NarP, LuxR family
Operon ompW
  Site: TTGATTTGGATCAA at -104 (score 5.2)
  ompW (Shew_2554): Outer membrane protein W precursor
Operon uspE
  Site: TTGATCTAAAACAA at -72 (score 4.6)
  uspE (Shew_1994): Universal stress protein E
Operon gltP
  Site: TTGATATGAATCAC at -153 (score 4.2)
  gltP (Shew_0743): Sodium/glutamate symport protein
Operon cydD-cydC
  Site: TTGATCTAGCTCAA at -125 (score 5.3)
  cydD (Shew_0613): Transport ATP-binding protein CydD
  cydC (Shew_0614): Transport ATP-binding protein CydC
Operon etfD
  Site: TTGTTTAAGATCAA at -175 (score 3.9)
  etfD (Shew_0086): Electron transfer flavoprotein-ubiquinone oxidoreductase (EC 1.5.5.1)
Operon bfr2-bfr1
  Site: TTGATTTAGATCAA at -33 (score 5.3)
  bfr2 (Shew_2873): Bacterioferritin
  bfr1 (Shew_2872): Bacterioferritin
Operon coxB-coxA-coxZ-coxC
  Site: GTGATCTTGATCAA at -317 (score 4.9)
  coxB (Shew_0125): Cytochrome c oxidase, polypeptide II (EC 1.9.3.1)
  coxA (Shew_0124): Cytochrome c oxidase, polypeptide I (EC 1.9.3.1)
  coxZ (Shew_0123): Cytochrome c oxidase biogenesis protein, predicted copper delivery
  coxC (Shew_0122): Cytochrome c oxidase, polypeptide III (EC 1.9.3.1)
Operon nrfX-nrfB-nrfC-nrfD
  Site: TAGATCTTGATCAT at -282 (score 4.3)
  nrfX (Shew_3155): Nitrite reductase, predicted component
  nrfB (Shew_3156): Nitrite reductase, subunit B
  nrfC (Shew_3157): Nitrite reductase, 4Fe-4S ferredoxin subunit
  nrfD (Shew_3158): Nitrite reductase, cytochrome c subunit
Operon pykA
  Site: TTGAGATAGATCAT at -94 (score 4.7)
  pykA (Shew_2050): Pyruvate kinase (EC 2.7.1.40)
Operon napD-napA-napG-napH-napB
  Site: TTGATCTCGATCTA at -150 (score 4.7)
  napD (Shew_3205): Periplasmic nitrate reductase component NapD
  napA (Shew_3206): Periplasmic nitrate reductase precursor (EC 1.7.99.4)
  napG (Shew_3207): Periplasmic nitrate reductase, ferredoxin-type protein NapG
  napH (Shew_3208): Polyferredoxin NapH (periplasmic nitrate reductase)
  napB (Shew_3209): Nitrate reductase cytochrome c550-type subunit
Operon moaA-moaB-moaC-moaD-moaE-modA-modB-modC
  Site: TTGATCTTAAACAA at -154 (score 4.2)
  moaA (Shew_0087): Molybdenum cofactor biosynthesis protein MoaA
  moaB (Shew_0088): Molybdenum cofactor biosynthesis protein MoaB
  moaC (Shew_0089): Molybdenum cofactor biosynthesis protein MoaC
  moaD (Shew_0090): Molybdenum cofactor biosynthesis protein D
  moaE (Shew_0091): Molybdenum cofactor biosynthesis protein MoaE
  modA (Shew_0092): Molybdenum ABC transporter, substrate-binding protein (TC 3.A.1.8.1)
  modB (Shew_0093): Molybdenum ABC transporter, permease protein (TC 3.A.1.8.1)
  modC (Shew_0094): Molybdenum ABC transporter, ATP-binding protein (TC 3.A.1.8.1)
Operon fdhD-SO4502
  Site: TTGAACTGGATCAT at -186 (score 5)
  fdhD (Shew_0053): Formate dehydrogenase chain D (EC 1.2.1.2)
  SO4502 (Shew_0052): Conserved hupothetical protein
Operon lldP-dld
  Site: ATGATCTAGATCAT at -162 (score 5.3)
  lldP (Shew_3135): L-lactate permease
  dld (Shew_3136): Predicted lactate dehydrogenase, Fe-S protein, FAD/FMN-containing
Operon nifS
  Site: ATGATCTTGATCAA at -113 (score 5.1)
  nifS (Shew_3354): Cysteine desulfurase (EC 2.8.1.7)
Operon acnB
  Site: GTGATCTGATTCAT at -136 (score 4.1)
  acnB (Shew_3424): Aconitate hydratase 2 (EC 4.2.1.3) / 2-methylisocitrate dehydratase (EC 4.2.1.99)
Operon hcp-hcr
  Site: TTGATCCGCTTCAT at -121 (score 4.1)
  hcp (Shew_1069): Hydroxylamine reductase (EC 1.7.-.-)
  hcr (Shew_1070): HCP oxidoreductase, NADH-dependent
Operon hyaA-hyaB-hyaC-hyaD-hyaE-hyaF
  Sites: TTGAAGCGGATCAA at -220 (score 4.7); TTGATCCAGCTCAT at -160 (score 4.8); TTGACATACATCAA at -99 (score 4.2)
  hyaA (Shew_1765): Ni/Fe-hydrogenase, small chain precursor (EC 1.12.5.1)
  hyaB (Shew_1764): Ni/Fe-hydrogenase, large chain (EC 1.12.5.1)
  hyaC (Shew_1763): Ni/Fe hydrogenase, cytochrome b subunit (EC 1.12.5.1)
  hyaD (Shew_1762): Ni/Fe hydrogenase, maturation protease (EC 1.12.5.1)
  hyaE (Shew_1761): Ni/Fe hydrogenase, predicted component (EC 1.12.5.1)
  hyaF (Shew_1760): Ni/Fe hydrogenase, metallocenter assembly protein (EC 1.12.5.1)
Operon nrdD-nrdG
  Site: ATGATCTGGATCAA at -122 (score 5.4)
  nrdD (Shew_2449): Ribonucleotide reductase of class III (anaerobic), large subunit (EC 1.17.4.2)
  nrdG (Shew_2448): Ribonucleotide reductase of class III (anaerobic), activating protein (EC 1.97.1.4)
Operon feoA-feoB
  Sites: GTGATCTAGATCAC at -241 (score 4.6); TTGATCTAGATAAA at -89 (score 4.9)
  feoA (Shew_2518): Ferrous iron transport protein A
  feoB (Shew_2517): Ferrous iron transport protein B
Operon SO0579
  Site: TTGATATAGGTCAA at -124 (score 4.6)
  SO0579 (Shew_3263): Predicted serine/threonine protein kinase
Operon SO4504-SO4505-SO4506-SO4507-fdhX-fdhA1-fdhB1-fdhC1
  Site: ATGATCCAGTTCAA at -123 (score 4.5)
  SO4504 (Shew_0054): Conserved hypothetical protein
  SO4505 (Shew_0055): Predicted formate dehydrogenase associated protein
  SO4506 (Shew_0056): Predicted iron-sulfur cluster-binding protein
  SO4507 (Shew_0057): Predicted formate dehydrogenase-specific chaperone
  fdhX (Shew_0058): Formate dehydrogenase subunit or accessory protein
  fdhA1 (Shew_0059): Formate dehydrogenase, major subunit (EC 1.2.1.2)
  fdhB1 (Shew_0060): Formate dehydrogenase, iron-sulfur subunit (EC 1.2.1.2)
  fdhC1 (Shew_0061): Formate dehydrogenase, gamma subunit

Biological process: Anaerobic metabolism
Effector: Oxygen
Regulator family: CRP
Regulator locus tag: Shew_1993
Regulog: Fnr - Shewanellaceae
